Pathway: UMP biosynthesis via salvage pathway
Organism: Streptomyces coelicolor (strain ATCC BAA-471 / A3(2) / M145)

Class: Pyrimidine metabolism

Sub-pathway: UMP from uracil
Step 1 of 1: Uracil phosphoribosyltransferase, gene upp (SCO4041), UniProt Q9AK76, EC 2.4.2.9
  UMP + diphosphate = 5-phospho-alpha-D-ribose 1-diphosphate + uracil [RHEA:13017]
  Cofactors: Mg(2+)
  Regulation: Allosterically activated by GTP.
  Evidence for the pathway: by sequence model
